Drug: Pentoxyverine citrate (JP19)
KEGG drug D01260
Also called: Carbetapentane citrate; Astomatop (TN)

## Properties
Formula: C20H31NO3. C6H8O7
Exact mass: 525.2574
Mol weight: 525.59

## Efficacy
Antitussive

## Classification
Anatomical Therapeutic Chemical (ATC) classification > R RESPIRATORY SYSTEM > R05 COUGH AND COLD PREPARATIONS > R05D COUGH SUPPRESSANTS, EXCL. COMBINATIONS WITH EXPECTORANTS > R05DB Other cough suppressants > R05DB05 Pentoxyverine
Therapeutic category of drugs in Japan > 2  Agents affecting individual organs > 22  Respiratory organ agents > 222  Antitussives > 2224  Carbetapentanes
Risk category of Japanese OTC drugs > Second-class OTC drugs > Inorganic and organic chemicals > Pentoxyverine
Drugs listed in the Japanese Pharmacopoeia > Chemicals

## Comment
Therapeutic category: 2224
ATC code: R05DB05
Chemical structure group: DG01084
Product (DG01084): D01260<JP>

## Cross-references
CAS: 23142-01-0
PubChem: 7848323
ChEBI: 31352
LigandBox: D01260
J-GLOBAL: J244.534D
